Organism: Homo sapiens
Modification: acetylation

Substrates and sites (the sources may list a subunit or partner of the modifying enzyme):
H4C14: Lys9 [SIGNOR; PMID 20018852]; Lys17 [SIGNOR; PMID 16227571, 20018852]

Enzyme: HCFC1
Protein name: Host cell factor 1